microRNA: hsa-miR-19a-3p
Species: Homo sapiens
Database: DIANA-TarBase

Experimentally supported targets (201):
ZFP91, FBN2, GFPT1, HMBOX1, CHD2, LRCH3, ELP2, EAF1, FCRLA, UBE2A, CDKAL1, PIGS, PHAF1, SLC30A4, CHM, WNK1, C18orf54, MALT1, H3-3B, CRIM1, IP6K2, ATP6V1G1, MTCL2, LRRC8B, XPO1,
RELCH, CCND1, ANKIB1, CD164, BRWD3, ARL10, ANLN, KBTBD8, BRAF, BAG5, CCND2, SHCBP1, HIPK3, REEP3, VTI1A, RNF4, SMG1, MDM2, VGLL4, DICER1, ARPP19, TMEM64, KIF2A, ZNF107, PPP1R15B,
ANKRD17, DLG5, DDX17, SDAD1, NIPAL2, OGG1, RASSF2, TET3, PTX3, SEMA4C, LY75, TWIST2, CNOT1, ATXN1, SLFN11, ZNF430, SYNCRIP, THBS1, LRCH1, PHLDA1, PNRC1, PDE4A, MREG, CDKN1A, CENPF,
SERPINE2, REXO1, SPRYD3, ADSS2, GOLM1, KDM6A, IVNS1ABP, RAP2B, EFR3A, LIF, VAMP3, NCDN, LONRF1, PIK3R5, EWSR1, FOXP1, PDCD6IP, SIPA1L1, ELMOD2, ACSL4, CSF2RB, USP37, DAZAP2, FHIP2A, CELSR1,
MSMO1, RC3H1, UGCG, NUFIP2, PIKFYVE, CAMSAP1, MB21D2, KMT2C, TMBIM6, ATG16L1, C4orf33, C1RL, TLR10, PRDM5, TNPO1, EIF4E2, DIS3L2, RASA1, HDLBP, TLN1, BRWD1, ITGB8, SRSF4, NSMAF, STX11,
ARL8A, AGPAT3, KPNA6, PLCL1, TGFBR2, STX6, PAICS, RAB18, DCAKD, ZRANB1, UACA, APP, SNX3, NCOA3, CLTC, TGIF1, CNOT9, WAC, BCAS4, SNX17, PHLDA3, SECISBP2L, CGAS, ARPC1A, OTUD1,
PTAR1, NKAPD1, TMEM127, DDX3X, CCN1, COLGALT1, LARS1, SOCS1, GAA, RICTOR, ZMAT3, SMAD5, PPP6R3, CREBRF, AFF1, UHMK1, HNRNPF, MAP3K1, E2F8, SKIL, PRKX, ATP2A2, SOCS3, PJA2, EDEM1,
GMFB, ZNF83, COL6A2, ATG5, PPP2R5E, RO60, REV1, AHNAK, PHACTR1, TAB2, IL1R1, SEL1L, SPATA2, YOD1, RNF44, CALD1, SLAIN1, RNMT, CNIH3, C6orf62, PSME3, WBP1L, CITED2, SH3BP5L, NT5C2,
KDM5B
